Participants:
- alpha-L-Fuc-(1->2)-beta-D-Gal-(1->4)-D-GlcNAc [α-L-Fucp-(1→2)-β-D-Galp-(1→4)-D-GlcpNAc]: CHEBI:62263; formula C20H35NO15, charge 0; SMILES CC(=O)N[C@H]1C(O)O[C@H](CO)[C@@H](O[C@@H]2O[C@H](CO)[C@H](O)[C@H](O)[C@H]2O[C@@H]2O[C@@H](C)[C@@H](O)[C@@H](O)[C@@H]2O)[C@@H]1O
- GDP-beta-L-fucose [GDP-β-L-fucose(2−)]: CHEBI:57273; formula C16H23N5O15P2, charge -2; SMILES C[C@@H]1O[C@H](OP(=O)([O-])OP(=O)([O-])OC[C@H]2O[C@@H](n3cnc4c(=O)[nH]c(N)nc43)[C@H](O)[C@@H]2O)[C@@H](O)[C@H](O)[C@@H]1O
- alpha-L-Fuc-(1->2)-beta-D-Gal-(1->4)-[alpha-L-Fuc-(1->3)]-D-GlcNAc [α-L-Fucp-(1→2)-β-D-Galp-(1→4)-[α-L-Fucp-(1→3)]-D-GlcpNAc]: CHEBI:62507; formula C26H45NO19, charge 0; SMILES CC(=O)N[C@H]1C(O)O[C@H](CO)[C@@H](O[C@@H]2O[C@H](CO)[C@H](O)[C@H](O)[C@H]2O[C@@H]2O[C@@H](C)[C@@H](O)[C@@H](O)[C@@H]2O)[C@@H]1O[C@@H]1O[C@@H](C)[C@@H](O)[C@@H](O)[C@@H]1O
- GDP [GDP(3−)]: CHEBI:58189; formula C10H12N5O11P2, charge -3; SMILES Nc1nc2c(ncn2[C@@H]2O[C@H](COP(=O)([O-])OP(=O)([O-])[O-])[C@@H](O)[C@H]2O)c(=O)[nH]1
- H(+) [hydron]: CHEBI:15378; formula H, charge 1; SMILES [H+]
Reaction SMILES (left to right): CC(=O)N[C@H]1C(O)O[C@H](CO)[C@@H](O[C@@H]2O[C@H](CO)[C@H](O)[C@H](O)[C@H]2O[C@@H]2O[C@@H](C)[C@@H](O)[C@@H](O)[C@@H]2O)[C@@H]1O.C[C@@H]1O[C@H](OP(=O)([O-])OP(=O)([O-])OC[C@H]2O[C@@H](N3/C=N\C4=C3N=C(N)NC4=O)[C@H](O)[C@@H]2O)[C@@H](O)[C@H](O)[C@@H]1O>>CC(=O)N[C@H]1C(O)O[C@H](CO)[C@@H](O[C@@H]2O[C@H](CO)[C@H](O)[C@H](O)[C@H]2O[C@@H]2O[C@@H](C)[C@@H](O)[C@@H](O)[C@@H]2O)[C@@H]1O[C@@H]1O[C@@H](C)[C@@H](O)[C@@H](O)[C@@H]1O.NC1=NC2=C(N=CN2[C@@H]2O[C@H](COP(=O)([O-])OP(=O)([O-])[O-])[C@@H](O)[C@H]2O)C(=O)N1.[H+]
Status: approved, chemically balanced.

Enzymes curated in Swiss-Prot (9 proteins, 6 organisms):
- Homo sapiens (Human): FUT3, 3-galactosyl-N-acetylglucosaminide 4-alpha-L-fucosyltransferase FUT3 (P21217; physiological direction left-to-right; experimental; PMID:1977660); FUT5, 4-galactosyl-N-acetylglucosaminide 3-alpha-L-fucosyltransferase FUT5 (Q11128; experimental; PMID:9737989)
- Bos taurus (Bovine): FUT3, 3-galactosyl-N-acetylglucosaminide 4-alpha-L-fucosyltransferase FUT3 (Q11126; physiological direction left-to-right; by similarity)
- Gorilla gorilla gorilla (Western lowland gorilla): FUT5, 4-galactosyl-N-acetylglucosaminide 3-alpha-L-fucosyltransferase FUT5 (Q8HYJ7; by similarity)
- Hylobates lar (Lar gibbon) (White-handed gibbon): FUT5, 4-galactosyl-N-acetylglucosaminide 3-alpha-L-fucosyltransferase FUT5 (Q8HYJ3; by similarity)
- Pan troglodytes (Chimpanzee): FUT3, 3-galactosyl-N-acetylglucosaminide 4-alpha-L-fucosyltransferase FUT3 (O19058; physiological direction left-to-right; by similarity); FUT5, 4-galactosyl-N-acetylglucosaminide 3-alpha-L-fucosyltransferase FUT5 (P56433; by similarity)
- Pongo pygmaeus (Bornean orangutan): FUT5, 4-galactosyl-N-acetylglucosaminide 3-alpha-L-fucosyltransferase FUT5 (Q8HYJ4; by similarity); FUT3, 3-galactosyl-N-acetylglucosaminide 4-alpha-L-fucosyltransferase FUT3 (Q8HYJ5; physiological direction left-to-right; by similarity)

Literature: PMID:1977660

These participants make up RHEA:62900: alpha-L-Fuc-(1->2)-beta-D-Gal-(1->4)-D-GlcNAc + GDP-beta-L-fucose = alpha-L-Fuc-(1->2)-beta-D-Gal-(1->4)-[alpha-L-Fuc-(1->3)]-D-GlcNAc + GDP + H(+)
